Organism: Cupriavidus taiwanensis (strain DSM 17343 / BCRC 17206 / CCUG 44338 / CIP 107171 / LMG 19424 / R1) (Ralstonia taiwanensis (strain LMG 19424))

Sub-pathway: chorismate from D-erythrose 4-phosphate and phosphoenolpyruvate
Step 2 of 7: 3-dehydroquinate synthase, gene aroB (RALTA_A2893), UniProt B3R7B8, EC 4.2.3.4
  7-phospho-2-dehydro-3-deoxy-D-arabino-heptonate = 3-dehydroquinate + phosphate [RHEA:21968]
  Cofactors: Co(2+), Zn(2+), NAD(+)
  Location: Cytoplasm
  Evidence for the pathway: by sequence model
Step 4 of 7: Shikimate dehydrogenase (NADP(+)), gene aroE (RALTA_A2636), UniProt B3R6S4, EC 1.1.1.25
  shikimate + NADP(+) = 3-dehydroshikimate + NADPH + H(+) [RHEA:17737]
  Evidence for the pathway: by sequence model
Step 6 of 7: 3-phosphoshikimate 1-carboxyvinyltransferase, gene aroA (RALTA_A0776), UniProt B3R368, EC 2.5.1.19
  3-phosphoshikimate + phosphoenolpyruvate => 5-O-(1-carboxyvinyl)-3-phosphoshikimate + phosphate [RHEA:21256]
  Location: Cytoplasm
  Evidence for the pathway: by sequence model

Pathway: chorismate biosynthesis (metabolic intermediate biosynthesis) in Cupriavidus taiwanensis (strain DSM 17343 / BCRC 17206 / CCUG 44338 / CIP 107171 / LMG 19424 / R1) (Ralstonia taiwanensis (strain LMG 19424)).
